Protein complexes predicted from mass spectrometry experiments, hu.MAP 3.0, confidence level 1 of 6 (1 is the highest)
Organism: Homo sapiens

Complex 01280.1: LEMD2, LSM14A
Complex 01281.1: B3GAT2, ADAM21
Complex 01282.1: A8CG34, SREBF2, RDH10, LGR4
Complex 01283.1: EFNA2, C1QL1, HTR3A, COL10A1, C1QL4
Complex 01284.1: CFAP141, NME7
Complex 01285.1: LDLRAD3, WWP1
Complex 01286.1: LY6G6D, BTN1A1, HERPUD1
Complex 01287.1: HDAC1, GSE1, MIDEAS, CCDC71, MIER2, HDAC2, PHF21A, PHF21B, PWWP2A, TRERF1, PHF12, DNTTIP1, HMG20B, BAHCC1, RERE, SFMBT1, CASP8AP2
Complex 01288.1: SDE2, PYM1, RBM8A
Complex 01289.1: TIMM8A, PDYN, C6orf15, STPG3, TIMM8B, TIMM13
Complex 01290.1: VPS26C, CCDC22, TGIF1, CCDC93, COMMD7, COMMD2, DENND10, COMMD4, COMMD8, COMMD9, VPS29, COMMD10
Complex 01291.1: BNC1, TRIM14
Complex 01292.1: PTGDS, CHN2, RNF183
Complex 01293.1: OXSR1, RELL1, RELT, STK39
Complex 01294.1: MYO10, MIOX
Complex 01295.1: UCHL3, CLPB
Complex 01296.1: MAGEA3, MAGEA6
Complex 01297.1: AP5Z1, ZFYVE26, SPG11, AP5M1, AP5S1
Complex 01298.1: MARK1, CERT1
Complex 01299.1: DNAJC19, PAM16
Complex 01300.1: CDKL1, CDKL4
Complex 01301.1: LACTB, NIPSNAP3B, NIPSNAP3A
Complex 01302.1: BCL10, BIRC3, MIS18BP1, RAB20
Complex 01303.1: KLRC4, MPV17L2
Complex 01304.1: GOLGA8J, Q08AF8
Complex 01305.1: TTBK1, TTBK2
Complex 01306.1: FSTL1, GPNMB
Complex 01307.1: KANK4, RGCC, TLN1, TLN2
Complex 01308.1: LGALS3, SLC15A4
Complex 01309.1: ZMYM4, ZNF428, CHAMP1, MAD2L2
Complex 01310.1: MINDY3, LANCL2
Complex 01311.1: R3HDM1, RICTOR, TANGO6, MKNK2
Complex 01312.1: NKTR, EIF4A3, GPALPP1, MAGOHB, PNN, CCDC9
Complex 01313.1: SNPH, MTARC2, SYBU
Complex 01314.1: IL16, RNF169
Complex 01315.1: OR7A5, GADL1
Complex 01316.1: ARSB, PCSK5
Complex 01317.1: NCAM1, SIGLEC9
Complex 01318.1: PNPLA5, STUB1
Complex 01319.1: LY6D, MCOLN2, MCOLN1
